Peptidoglycan biosynthesis in Geobacillus stearothermophilus (Bacillus stearothermophilus)

Class: Cell wall biogenesis

Member: D-alanyl-D-alanine carboxypeptidase DacA, gene dacA, UniProt Q05523, EC 3.4.16.4
  Preferential cleavage: (Ac)2-L-Lys-D-Ala-|-D-Ala. Also transpeptidation of peptidyl-alanyl moieties that are N-acyl substituents of D-alanine.
  Location: Secreted, cell wall
  Function: Removes C-terminal D-alanyl residues from sugar-peptide cell wall precursors.
